Relations of Homo sapiens FOXF2-DT in Comparative Toxicogenomics Database, through Pathway Commons

FOXF2-DT is affected by sodium arsenite [PMID 34032870].